Exercise modulation of myocardial fibrosis
Physical Exercise: A Promising Treatment Against Organ Fibrosis. Xiaojie Ma, et al. Int J Mol Sci. 2025 Jan;26(1). PMC11720236, F4

Mechanisms of exercise modulation of myocardial fibrosis. Aging, myocardial infarction, metabolic diseases, and hypertension can all lead to myocardial fibrosis. Aging: Exercise reduces collagen deposition by enhancing MMP-2 activity and decreasing the expression of fibrosis-associated factors (TGF-β1, TIMP-1, COL-I). It also restores endogenous H2S levels or inhibits the FGF-2/uPA/MMP-2 signaling pathway. Metabolic diseases: Exercise inhibits the TGF-β1/Smad signaling pathway or reduces ROS production, promoting HO-1 expression and inhibiting fibrosis-related factors. Myocardial infarction: Exercise inhibits TGF-β1 signaling through the NRG-1/ErbB signaling pathway or by upregulating miR-29a, miR-101a, and FGF-21 expression. In addition, exercise can also secrete several myokines such as irisin, CHI3L1, and FSTL1 to ameliorate myocardial fibrosis after myocardial infarction. Hypertension: Exercise attenuates myocardial fibrosis by inhibiting the LOXL-2/TGF-β signaling pathway and the expression of AT1R and FGF23, or by promoting the expression of ccdc80tide and AMPKα1. MMP: matrix metallopeptidase; TGF-β1: transforming growth factor-β1; TIMP-1: tissue inhibitor of metal protease1; H2S: hydrogen sulfide; COL-Ⅰ: Collagen 1; FGF-2: fibroblast growth factor 2; uPA: urokinase-type plasminogen activator; NRG1: Neuregulin 1; FGF-21: fibroblast Growth Factor 21; miR-29a: microRNA-29a; miR-101a: microRNA-101a; smad: small mother decapentaplegic protein; ROS: reactive oxygen species; CTGF: connective tissue growth factor; HO-1: heme oxygenase 1; JAK: janus kinase 2; STAT3: signal transducer and activator of transcription 3; AMPKα1: AMP-activated protein kinase α1; Sirt1: silent information regulator 1; PGC-1α: peroxisome proliferator-activated receptor gamma coactivator 1-α; AT1R: Ang II-angiotensin II type I receptor; FGF-23: fibroblast Growth Factor 23; LOXL2: Lysyl oxidase-like 2; miR-34a: microRNA-34a; miR-486a-5p: microRNA-486a-5p; miR-29: microRNA-29; miR-133: microRNA-133; TNF-α: tumor necrosis factor; NF-kB: nuclear factor kappa-B; AKT: protein kinase B; PI3K: phosphoinositide 3-kinase; ALCAT1: lysocardiolipin acyltransferase-1. Created with Figdraw (www.figdraw.com), license ID: PRPRW1c841

Candidate Homo sapiens genes, from OCR of the figure and alias matching: FGF21, FOS, SIRT1, CHI3L1, NRG1, FSTL1, SMAD2, SMAD3, SIRT3, MIR34A, STAT3, FGF23, LOXL2
